Dazoxiben hydrochloride (USAN)
KEGG drug D03663

[Properties]
* Formula: C12H12N2O3. HCl
* Exact mass: 268.0615
* Mol weight: 268.69

[Efficacy]
* Antithrombotic, Thromboxane A2 (TXA2) synthase inhibitor

[Targets]
* TBXAS1 (CYP5A1)

[Pathways of the targets]
* Arachidonic acid metabolism (hsa00590)
* Platelet activation (hsa04611)

[Class]
* Blood modifier agent
* DG01950  Antithrombotic agent
* DG01712  Antiplatelet agent
* DG01516  Thromboxane A2 synthase inhibitor

[Classification]
* Drug groups > Blood modifier agent > DG01950  Antithrombotic agent > DG01712  Antiplatelet agent > DG01516  Thromboxane A2 synthase inhibitor
* Target-based classification of drugs > Enzymes > Isomerases (EC5) > Thromboxane-A synthase > TBXAS1 (CYP5A1)

[Cross-references]
* CAS: 74226-22-5
* PubChem: 17397759
* LigandBox: D03663
* NIKKAJI: J358.650B
